Ganglioside GM1a

SwissLipids class SLM:000389151.
Synonyms: β-D-galactosyl-(1→3)-β-D-galactosaminyl-(1→4)-[ α-N-acetylneuraminosyl-(2→3)]-β-D-galactosyl-(1→4)-β-D-glucosyl-(1↔1ʼ)-ceramide
Parent class: Ganglioside
Formula: C41H66N3O31R2
SMILES: CC(=O)N[C@@H]1[C@@H](O)C[C@@](O[C@@H]2[C@@H](O)[C@H](O[C@H]3[C@H](O)[C@@H](O)[C@H](OC[C@H](NC([*])=O)[C@H](O)[*])O[C@@H]3CO)O[C@H](CO)[C@@H]2O[C@@H]2O[C@H](CO)[C@H](O)[C@H](O[C@@H]3O[C@H](CO)[C@H](O)[C@H](O)[C@H]3O)[C@H]2NC(C)=O)(O[C@H]1[C@H](O)[C@H](O)CO)C([O-])=O
ChEBI: CHEBI:82639
Subclasses: Ganglioside GM1 (d18:1(4E)); Ganglioside GM1(d18:0); Ganglioside GM1(t18:0); Ganglioside GM1(d20:0); Ganglioside GM1(d20:1(4E))
PMIDs: 10405317, 10502288, 10814703, 11298736, 11368156, 11696012, 14613940, 15502825, 15847605, 9266697

Ganglioside GM1a + CMP-N-acetyl-beta-neuraminate => CMP(2-) + Ganglioside GD1a + H+ (RHEA:48261), catalysed by ST3GAL2 (Homo sapiens)
Proteins acting on it or on its members in Homo sapiens (Human): ST3GAL2 (CMP-N-acetylneuraminate-beta-galactosamide-alpha-2,3-sialyltransferase 2)